Pathway figure: Simple central carbon network of the Xanthomonas oryzae pv. oryzae BXO43 strain
Paper: Intracellular Fate of Universally Labelled 13C Isotopic Tracers of Glucose and Xylose in Central Metabolic Pathways of Xanthomonas oryzae. Manu Shree, et al. Metabolites. 2018 Dec;8(4):66. PMC6316632, Figure 1
Text mining of the figure suggests these Homo sapiens genes: TAC3, CIT, MAL

Caption: An overview of the simple central carbon network of the Xanthomonas oryzae pv. oryzae BXO43 strain. A KEGG mapper was used for mapping the presence and absence of any annotated enzyme throughout the metabolic pathways among the Xoo strains (see legend for color codes). The enzyme responsible at each node is represented by enzyme commission (EC) numbers. The absence of any enzyme in a strain is shown by the absence of any color. The central metabolic pathway intermediates that are responsible for various amino acids biosynthetic routes are presented. The intermediates of four major metabolic pathways, namely, Glycolysis, the Tricarboxylic acid cycle, Entner-Doudoroff and pentose phosphate pathway (simplified) are shown in green, red, violet and orange, respectively, whereas amino acids are depicted using their three-letter code in black.
